Caption: Zebrafish was exposed to six different chemicals at varying concentrations and exposure durations. Upon exposure to these chemicals, the underneath homeostatic process as schematically illustrate in the pyramid will be initiated. The arrow beside illustrates the spread of homeostatic signals from smaller molecular scale to larger scale composing pathway networking. These chemicals will trigger conformational changes of signaling receptors and enzymes, resulting differential gene expression causing altered proteome content. If the chemicals are above certain threshold levels that a fish can cope for maintaining its normal physiological equilibrium, rewiring of molecular pathways via deregulated gene expression can take place leading to inverted profiles of hubs. The inverted functionality of hubs can be perceived as a two-component bistable switch that toggles a cell from one state to another, leading to toxicopathological states at either Scheme A (activation of hubs among Group A with suppression of hubs among Group B) or Scheme B (activation of hubs among Group B with suppression of hubs among Group A), depending on how the overall molecular rewiring drives the cell in navigating the toxicopathological landscape.
Paper: Existence of Inverted Profile in Chemically Responsive Molecular Pathways in the Zebrafish Liver. Choong Yong Ung, et al. PLoS One. 2011;6(11):e27819. PMC3226580, F5
Pathway figure: Existence of Inverted Profile in Chemically Responsive Molecular Pathways in the Zebrafish Liver
